JYL 1421
Rattus norvegicus, Comparative Toxicogenomics Database, MeSH C466314

Interactions in context:
- JYL 1421 binds to and results in decreased activity of TRPV1 protein (PMID 12237342, 15978575)
- JYL 1421 inhibits the reaction [Capsaicin binds to TRPV1 protein] (PMID 12237342)
- JYL 1421 inhibits the reaction [Capsaicin results in increased activity of TRPV1 protein] (PMID 17392452)
- JYL 1421 inhibits the reaction [resiniferatoxin binds to TRPV1 protein] (PMID 12237342)
